Equation: (2E,6E)-farnesyl diphosphate = alpha-zingiberene + diphosphate
Left side:
- (2E,6E)-farnesyl diphosphate [2-trans,6-trans-farnesyl diphosphate(3−)]: CHEBI:175763; formula C15H25O7P2, charge -3; SMILES CC(C)=CCC/C(C)=C/CC/C(C)=C/COP(=O)([O-])OP(=O)([O-])[O-]
Right side:
- alpha-zingiberene [zingiberene]: CHEBI:10115; formula C15H24, charge 0; SMILES CC(C)=CCC[C@H](C)[C@@H]1C=CC(C)=CC1
- diphosphate [diphosphate(3−)]: CHEBI:33019; formula HO7P2, charge -3; SMILES O=P([O-])([O-])OP(=O)([O-])O
Reaction SMILES (left to right): CC(C)=CCC/C(C)=C/CC/C(C)=C/COP(=O)([O-])OP(=O)([O-])[O-]>>[H][C@@]1([C@@H](C)CCC=C(C)C)C=CC(C)=CC1.O=P([O-])([O-])OP(=O)([O-])O
Status: approved, chemically balanced.

Enzymes curated in Swiss-Prot (4 proteins, 4 organisms):
- Arabidopsis thaliana (Mouse-ear cress): BS (Q4KSH9; physiological direction left-to-right; experimental; PMID:15918888)
- Ocimum basilicum (Sweet basil): ZIS (Q5SBP4; experimental; PMID:15516500)
- Sorghum bicolor (Sorghum) (Sorghum vulgare): TPS1 (C5YHH7; experimental; PMID:21880075)
- Zea mays (Maize): TPS10 (Q2NM15; physiological direction left-to-right; experimental; PMID:16418295, PMID:19646721)

Literature: PMID:15918888, PMID:18643974

Enzyme classification: EC 4.2.3.65, zingiberene synthase
Gene Ontology function: GO:0102884 alpha-zingiberene synthase activity
Cross-references: MetaCyc RXN-8425; KEGG R09525
Rhea entry RHEA:28643.
